Organism: Homo sapiens (Human)

Member: Inositol polyphosphate 1-phosphatase, gene INPP1, UniProt P49441, EC 3.1.3.57
  1D-myo-inositol 1,4-bisphosphate + H2O => 1D-myo-inositol 4-phosphate + phosphate [RHEA:15553] PMID:8390685
  1D-myo-inositol 1,3,4-trisphosphate + H2O => 1D-myo-inositol 3,4-bisphosphate + phosphate [RHEA:70319]
  Cofactors: Mg(2+)
  Regulation: Inhibited by Li(+).
  Evidence for the pathway: by similarity
Member: Inositol polyphosphate-4-phosphatase type I A, gene INPP4A, UniProt Q96PE3, EC 3.1.3.66
  a 1,2-diacyl-sn-glycero-3-phospho-(1D-myo-inositol-3,4-bisphosphate) + H2O => a 1,2-diacyl-sn-glycero-3-phospho-(1D-myo-inositol-3-phosphate) + phosphate [RHEA:17193] PMID:15716355, PMID:20463662
  1D-myo-inositol 3,4-bisphosphate + H2O => 1D-myo-inositol 3-phosphate + phosphate [RHEA:43388]
  1D-myo-inositol 1,3,4-trisphosphate + H2O => 1D-myo-inositol 1,3-bisphosphate + phosphate [RHEA:43392]
  Location: Early endosome membrane. Recycling endosome membrane. Cell membrane. Nucleus. Cytoplasm. Postsynaptic density
  Function: Catalyzes the hydrolysis of the 4-position phosphate of phosphatidylinositol 3,4-bisphosphate (PtdIns(3,4)P2) (PubMed:15716355, PubMed:20463662). Also catalyzes inositol 1,3,4-trisphosphate and inositol 1,4-bisphosphate (By similarity). Antagonizes the PI3K-AKT/PKB signaling pathway by dephosphorylating phosphoinositides and thereby modulating cell cycle progression and cell survival (By similarity) (PubMed:30071275). May protect neurons from excitotoxic cell death by regulating the synaptic localization of cell surface N-methyl-D-aspartate-type glutamate receptors (NMDARs) and NMDAR-mediated excitatory postsynaptic current (By similarity).
  Function: [Isoform 4]: Displays no 4-phosphatase activity for PtdIns(3,4)P2, Ins(3,4)P2, or Ins(1,3,4)P3.
  Evidence for the pathway: experimental (PMID:15716355, PMID:20463662)
Member: Inositol polyphosphate 4-phosphatase type II, gene INPP4B, UniProt O15327, EC 3.1.3.66
  a 1,2-diacyl-sn-glycero-3-phospho-(1D-myo-inositol-3,4-bisphosphate) + H2O => a 1,2-diacyl-sn-glycero-3-phospho-(1D-myo-inositol-3-phosphate) + phosphate [RHEA:17193] PMID:19647222, PMID:24070612, PMID:24591580
  1D-myo-inositol 1,3,4-trisphosphate + H2O => 1D-myo-inositol 1,3-bisphosphate + phosphate [RHEA:43392] PMID:24070612
  1D-myo-inositol 3,4-bisphosphate + H2O = 1D-myo-inositol 3-phosphate + phosphate [RHEA:43388]
  Regulation: Strongly inhibited by inositol hexakisphosphate.
  Evidence for the pathway: by similarity

Pathway: phosphatidylinositol signaling pathway (signal transduction) in Homo sapiens (Human).
